Organism: Streptomycetaceae
Source: RegPrecise 3
Regulator type: Transcription factor
Genomes: Streptomyces coelicolor A3(2) (24 genes); Streptomyces avermitilis MA-4680 (24 genes); Streptomyces griseus subsp. griseus NBRC 13350 (11 genes); Streptomyces scabiei 87.22 (13 genes)
Most common sites: GCAATGTCCGGACAATGT, TCTTTGTCCTGTCAAAAG, CGTTTGTCAGGACAAGAA, CGAATGTCCGGACAAAAC, ACTTTGTCAAGACATCAT, CGAATGTAAGTACAAAGT

Regulated gene orthologs, most conserved first:
- iolTA2 (Inositol ABC transport system, sugar-binding protein): 4 of 4 genomes (SCO6257, SAV_1983, SGR_1275, SCAB_19051)
- iolTB2 (Inositol ABC transport system, permease protein): 4 of 4 genomes (SCO6258, SAV_1982, SGR_1274, SCAB_19041)
- iolTC2 (Inositol ABC transport system, ATP-binding protein): 4 of 4 genomes (SCO6259, SAV_1981, SGR_1273, SCAB_19031)
- iolD (Epi-inositol hydrolase (EC 3.7.1.-)): 4 of 4 genomes (SCO2727, SAV_5341, SGR_4837, SCAB_58921)
- iolA (Methylmalonate-semialdehyde dehydrogenase (EC 1.2.1.27)): 4 of 4 genomes (SCO2726, SAV_5342, SGR_4838, SCAB_58931)
- iolC (5-keto-2-deoxygluconokinase (EC 2.7.1.92)): 4 of 4 genomes (SCO6978, SAV_5338, SGR_4834, SCAB_58891)
- iolJ (5-keto-2-deoxy-D-gluconate-6 phosphate aldolase (EC 4.1.2.29)): 4 of 4 genomes (SCO6977, SAV_5339, SGR_4835, SCAB_58901)
- iolB (5-deoxy-glucuronate isomerase (EC 5.3.1.-)): 4 of 4 genomes (SCO6976, SAV_5340, SGR_4836, SCAB_58911)
- iolR (Inositol utilization transcriptional regulator, GntR family): 4 of 4 genomes (SCO6974, SAV_7146, SGR_1276, SCAB_19081)
- iolG (Inositol 2-dehydrogenase (EC 1.1.1.18 )): 4 of 4 genomes (SCO6255, SAV_1985, SGR_1277, SCAB_18231)
- SCO6259 (Putative sugar kinase): 3 of 4 genomes (SCO6260, SAV_1980, SCAB_18211)
- iolE (Inosose dehydratase (EC 4.2.1.44)): 3 of 4 genomes (SAV_5337, SGR_4833, SCAB_58881)
- iolTA (Inositol ABC transport system sugar-binding protein): 2 of 4 genomes (SCO6257, SAV_1983)
- iolTB (Inositol ABC transport system permease protein): 2 of 4 genomes (SCO6258, SAV_1982)
- iolTC (Inositol ABC transport system ATP-binding protein): 2 of 4 genomes (SCO6259, SAV_1981)
- iolE2 (Inosose dehydratase (EC 4.2.1.44)): 2 of 4 genomes (SCO6982, SAV_7154)
- iolR1 (Inositol utilization transcriptional regulator, GntR family): 2 of 4 genomes (SAV_1984, SCAB_18221)
- iolG3 (Myo-inositol 2-dehydrogenase (EC 1.1.1.18)): 1 of 4 genomes (SCO6988)
- SCO6985 (Protein involved in biosynthesis of mitomycin antibiotics/polyketide fumonisin): 1 of 4 genomes (SCO6985)
- iolG2 (Myo-inositol 2-dehydrogenase 1 (EC 1.1.1.18)): 1 of 4 genomes (SCO6984)
- iolR2 (Transcriptional regulator for inositol utilization, LacI family): 1 of 4 genomes (SCO6986)

Regulog: IolR - Streptomycetaceae
Biological process: Inositol utilization
Regulator family: GntR/Others
